MNXR117066: RXN-11645.c

Reaction: 4 MnO2 + 12 H(+) = 4 Mn(3+) + O2 + 6 H2O
Mass and charge balanced.
Compounds:
- MnO2 (MNXM12197; chebi:136511), MnO2, charge 0, SMILES O=[Mn]=O
- H(+) (MNXM1; mnx:PROTON), H, charge 1, SMILES [H+]
- Mn(3+) (MNXM3654; chebi:29041), Mn, charge 3, SMILES [Mn+3]
- O2 (MNXM735438; chebi:15379), O2, charge 0, SMILES O=O
- H2O (WATER; mnx:WATER), H2O, charge 0, SMILES [H]O[H]
EC numbers: 1.16.3.3 (manganese oxidase)

The same reaction in each source database:
- KEGG R11882: 4 Manganese(3+) + Oxygen + 6 H2O <=> 4 Mn(IV)O2 + 12 H+
- MetaCyc RXN-11645: 4 Mn3+ + dioxygen + 6 H2O => 4 MnIVO2 + 12 H+
- Rhea 52248: 4 Mn(3+) + O2 + 6 H2O = 4 MnO2 + 12 H(+)
- ModelSEED rxn22016 (RXN-11645.c): 6 H2O + O2 + 4 Manganese(3+) = 12 H+ + 4 Manganese(IV) oxide
